Pathway figure: Pathways involved in the vasodilator effect of affinin
Paper: Affinin (Spilanthol), Isolated from Heliopsis longipes, Induces Vasodilation via Activation of Gasotransmitters and Prostacyclin Signaling Pathways. Jesús Eduardo Castro-Ruiz, et al. Int J Mol Sci. 2017 Jan;18(1):218. PMC5297847, F6

Caption: Pathways involved in the vasodilator effect of affinin. PLA2, phospholipase A2; AA, arachidonic acid; COX, cyclooxygenase; eNOS, endothelial NO synthase; HO2, heme-oxygenase 2; CSE, cystathionine-γ-lyase; sGC, soluble guanylate cyclase; PKG, protein kinase G; AC, adenylate cyclase; PKA, protein kinase A; K+ Ch, K+ channel; P-MLC, phosphorylated myosin light chain. Black upwards arrow, increased levels; Black downwards arrows, decreased levels. ?, pathway that remains to be confirmed.
